Automatic matches of the figure's words to Homo sapiens gene names (unchecked): SMAD1, SMAD4, IFNG, SMAD6, SMAD7, TNF, RBX1, CUL1, SKP1, LTBP1, SMAD2, SMAD3, SP1, RHOA, FST, PITX2, NODAL

Caption: Green boxes, genes down-regulated in the musk secreting season; blue boxes, genes that were both up- and down-regulated.
Paper: Transcriptome analysis of muskrat scented glands degeneration mechanism. Yimeng Li, et al. PLoS One. 2017;12(5):e0176935. PMC5417569, Fig 6
Pathway figure: Transcriptome analysis of muskrat scented glands degeneration mechanism
